Sox8 (MGI:MGI:98370)
Organism: Mus musculus
Type: Gene Ontology causal activity model

Annotated activities:
- Sox8 has DNA-binding transcription factor activity [PMID 12732652]
- Sox8 has DNA-binding transcription factor activity, RNA polymerase II-specific [PMID 22344693]
- Sox8 has cis-regulatory region sequence-specific DNA binding; input Mbp [PMID 15102707]
- Sox8 has cis-regulatory region sequence-specific DNA binding; input Amh [PMID 12732652]
- Sox8 acts causally upstream of or within male gonad development [PMID 15056615]
- Sox8 acts causally upstream of or within oligodendrocyte differentiation [PMID 17084361]
- Sox8 acts causally upstream of or within cell maturation (occurs in spinal cord; results in maturation of oligodendrocyte) [PMID 15102707]
- Sox8 acts causally upstream of or within positive regulation of DNA-templated transcription [PMID 17084361]
- Sox8 acts causally upstream of or within positive regulation of osteoblast proliferation [PMID 15753123]
- Sox8 acts causally upstream of or within positive regulation of transcription by RNA polymerase II [PMID 12732652]
- Sox8 acts causally upstream of or within astrocyte fate commitment (occurs in retina; results in commitment to Mueller cell) [PMID 19490914]
- Sox8 acts causally upstream of or within spermatogenesis [PMID 18342849]
- Sox8 acts causally upstream of or within metanephric nephron tubule formation (results in formation of anatomical entity early nephron) [PMID 21212101]
- Sox8 acts causally upstream of or within cell fate commitment (occurs in spinal cord mantle layer) [PMID 15893981]
- Sox8 acts causally upstream of or within retina development in camera-type eye (results in development of retina) [PMID 19490914]
- Sox8 acts causally upstream of or within positive regulation of transcription by RNA polymerase II (input Mbp) [PMID 15102707]
- Sox8 acts causally upstream of or within adipose tissue development [PMID 11564878]
- Sox8 acts causally upstream of or within negative regulation of DNA-templated transcription [PMID 12782625]
- Sox8 acts causally upstream of or within skeletal muscle cell differentiation [PMID 22147266]
- Sox8 acts causally upstream of or within fat cell differentiation [PMID 19286648]
- Sox8 acts causally upstream of or within retinal rod cell differentiation (occurs in retina; results in acquisition of features of retinal rod cell) [PMID 19490914]
- Sox8 acts causally upstream of or within positive regulation of transcription by RNA polymerase II (input Pmv1) [PMID 15102707]
- Sox8 acts causally upstream of or within morphogenesis of a branching epithelium [PMID 21212101]
- Sox8 acts causally upstream of or within osteoblast differentiation [PMID 15753123]
- Sox8 acts causally upstream of or within ureter morphogenesis [PMID 21212101]
- Sox8 acts causally upstream of or within positive regulation of gene expression [PMID 19124014]
- Sox8 acts causally upstream of or within regulation of hormone levels [PMID 19286648]
- Sox8 acts causally upstream of or within in utero embryonic development [PMID 16790476]
- Sox8 acts causally upstream of or within positive regulation of transcription by RNA polymerase II (input Vnn1) [PMID 15590666]
- Sox8 acts causally upstream of or within negative regulation of myoblast differentiation [PMID 12782625]
- Sox8 acts causally upstream of or within Sertoli cell development [PMID 19124014]
- Sox8 acts causally upstream of or within negative regulation of photoreceptor cell differentiation (occurs in retina) [PMID 19490914]
- Sox8 acts causally upstream of or within peripheral nervous system development (results in development of peripheral nervous system) [PMID 16790476]
- Sox8 has protein binding; input Nr5a1 [PMID 12732652]
- Sox8 has protein binding; input Pou5f1 [PMID 22344693]
- Sox8 has sequence-specific DNA binding [PMID 10684944]
Other statements:
- Sox8 (located in cytoplasm) [PMID 18342849]
- Sox8 (located in nucleus) [PMID 18342849]
- Sox8 (part of transcription regulator complex) [PMID 22344693]